Target: carboxylesterase 1
Class: enzyme
Family: Hydrolases & Lipases
Genes: human CES1; mouse Ces1g; rat Ces1d

Ligands:
GR148672X (inhibitor, inhibition; pIC50 8.4; human)